MNXR206088: reaction in the MetaNetX namespace

Reaction: beta-D-glucose 1-phosphate (MNXM1106066) + D-glucose (MNXM1364061) = maltose + phosphate (MNXM9)
Mass and charge balanced.
Compounds:
- beta-D-glucose 1-phosphate (MNXM1106066; chebi:57684), C6H11O9P, charge -2, SMILES O=P([O-])([O-])O[C@@H]1O[C@H](CO)[C@@H](O)[C@H](O)[C@H]1O
- D-glucose (MNXM1364061; chebi:4167), C6H12O6, charge 0, SMILES OC[C@H]1OC(O)[C@H](O)[C@@H](O)[C@@H]1O
- maltose (named as in the source reaction)
- phosphate (MNXM9; chebi:43474), HO4P, charge -2, SMILES [H]OP(=O)([O-])[O-]

The same reaction in each source database:
- VMH MLTP4: hydrogenphosphate + Maltose => D-glucose + beta D-Glucose 1-phosphate
